Ligand: SLAMF1
Organism: Homo sapiens
Protein name: Signaling lymphocytic activation molecule

Receptors in cell-cell communication lists:
- SLAMF1 (Signaling lymphocytic activation molecule): listed by ConnectomeDB2025, ICELLNET v2, connectomeDB2020; SLAM; plasma membrane ligand; PMID 15539155, 18031695, 25799045, 30058241